Curated chemical-gene interactions, Comparative Toxicogenomics Database
Organism: Homo sapiens

The compound results in decreased expression of protein:
- ACTA2, COL1A1 (PMID 38936533)
- CDC25C, PTPN11 (PMID 39427814)
- HIF1A, VEGFA (PMID 26282490)

The compound results in increased phosphorylation of protein:
- MAPK14, MAPK8, MLKL, RIPK1, RIPK3 (PMID 39427814)
- AKT1 (PMID 26282490)

The compound results in decreased phosphorylation of protein:
- EIF4E, EIF4EBP1, MAPK1, MAPK3, MTOR, RPS6KB1 (PMID 26282490)

The compound results in increased expression of mRNA:
- CYP1A1, CYP1A2 (PMID 21262253)

The compound results in increased expression of protein:
- CYP1A1, CYP1A2 (PMID 21262253)

The compound results in decreased activity of protein:
- CYP2C8 (PMID 29689254)

Interactions in context:
- the compound inhibits the reaction [ABCB11 protein results in increased transport of Taurodeoxycholic Acid] (PMID 35101544)
- the compound binds to and results in increased activity of AHR protein (PMID 21262253)
- the compound promotes the reaction [beta-Naphthoflavone results in increased expression of AHR mRNA] (PMID 21262253)
- PTPN11 protein affects the reaction [the compound results in decreased expression of CDC25C protein] (PMID 39427814)
- the compound results in decreased expression of and results in increased phosphorylation of CDK1 protein (PMID 39427814)
- PTPN11 protein inhibits the reaction [the compound results in decreased expression of and results in increased phosphorylation of CDK1 protein] (PMID 39427814)
- Dactinomycin inhibits the reaction [the compound results in increased expression of CYP1A1 mRNA] (PMID 21262253)
- the compound promotes the reaction [Benzo(a)pyrene results in increased expression of CYP1A1 mRNA] (PMID 21262253)
- the compound promotes the reaction [Benzo(a)pyrene results in increased expression of CYP1A1 protein] (PMID 21262253)
- Resveratrol inhibits the reaction [the compound results in increased expression of CYP1A1 mRNA] (PMID 21262253)
- Dactinomycin inhibits the reaction [the compound results in increased expression of CYP1A2 mRNA] (PMID 21262253)
- the compound promotes the reaction [Benzo(a)pyrene results in increased expression of CYP1A2 mRNA] (PMID 21262253)
- the compound promotes the reaction [Benzo(a)pyrene results in increased expression of CYP1A2 protein] (PMID 21262253)
- Resveratrol inhibits the reaction [the compound results in increased expression of CYP1A2 mRNA] (PMID 21262253)
- the compound inhibits the reaction [Oxygen deficiency results in increased expression of EPO mRNA] (PMID 26282490)
- the compound inhibits the reaction [benzyloxycarbonylleucyl-leucyl-leucine aldehyde promotes the reaction [Oxygen deficiency results in increased expression of HIF1A protein]] (PMID 26282490)
- the compound inhibits the reaction [cobaltous chloride results in increased expression of HIF1A protein] (PMID 26282490)
- the compound inhibits the reaction [Deferoxamine results in increased expression of HIF1A protein] (PMID 26282490)
- PTPN11 protein inhibits the reaction [the compound results in increased phosphorylation of MAPK14 protein] (PMID 39427814)
- PTPN11 protein inhibits the reaction [the compound results in increased phosphorylation of MAPK8 protein] (PMID 39427814)
- PTPN11 protein inhibits the reaction [the compound results in increased phosphorylation of MLKL protein] (PMID 39427814)
- PTPN11 protein inhibits the reaction [the compound results in increased phosphorylation of RIPK1 protein] (PMID 39427814)
- PTPN11 protein inhibits the reaction [the compound results in increased phosphorylation of RIPK3 protein] (PMID 39427814)
- the compound inhibits the reaction [Oxygen deficiency results in increased expression of SLC2A1 protein] (PMID 26282490)
- the compound inhibits the reaction [Oxygen deficiency results in increased expression of VEGFA mRNA] (PMID 26282490)
- the compound inhibits the reaction [Oxygen deficiency results in increased expression of VEGFA protein] (PMID 26282490)

Effects on cell and tissue processes:
- the compound results in decreased cell population proliferation, in HeLa Cells (PMID 26282490)
- the compound results in decreased cell population proliferation, in Hepatic Stellate Cells, Cell Line (PMID 38936533)
- the compound results in decreased cell population proliferation, in Stomach, Cell Line, Tumor (PMID 39427814)
- [the compound results in decreased cell population proliferation] which results in decreased expression of and results in increased phosphorylation of CDK1 protein, in Stomach, Cell Line, Tumor (PMID 39427814)
- [the compound results in decreased cell population proliferation] which results in decreased expression of CDC25C protein, in Stomach, Cell Line, Tumor (PMID 39427814)
- [the compound results in decreased cell population proliferation] which results in decreased expression of MKI67 protein, in Stomach, Cell Line, Tumor (PMID 39427814)
- [the compound results in decreased cell population proliferation] which results in decreased expression of PTPN11 protein, in Stomach, Cell Line, Tumor (PMID 39427814)
- [the compound results in decreased cell population proliferation] which results in increased phosphorylation of MAPK14 protein, in Stomach, Cell Line, Tumor (PMID 39427814)
- [the compound results in decreased cell population proliferation] which results in increased phosphorylation of MAPK8 protein, in Stomach, Cell Line, Tumor (PMID 39427814)
- [the compound results in decreased cell population proliferation] which results in increased phosphorylation of MLKL protein, in Stomach, Cell Line, Tumor (PMID 39427814)
- [the compound results in decreased cell population proliferation] which results in increased phosphorylation of RIPK1 protein, in Stomach, Cell Line, Tumor (PMID 39427814)
- [the compound results in decreased cell population proliferation] which results in increased phosphorylation of RIPK3 protein, in Stomach, Cell Line, Tumor (PMID 39427814)
- the compound results in decreased cellular metabolic process, in Hepatic Stellate Cells, Cell Line (PMID 38936533)
- the compound results in decreased cellular metabolic process, in Stomach, Cell Line, Tumor (PMID 39427814)
- PTPN11 protein inhibits the reaction [the compound results in decreased cellular metabolic process], in Stomach, Cell Line, Tumor (PMID 39427814)
- the compound results in increased detection of oxidative stress, in Stomach, Cell Line, Tumor (PMID 39427814)
- [the compound results in increased detection of oxidative stress] which results in increased abundance of Reactive Oxygen Species, in Stomach, Cell Line, Tumor (PMID 39427814)
- PTPN11 protein inhibits the reaction [[the compound results in increased detection of oxidative stress] which results in increased abundance of Reactive Oxygen Species], in Stomach, Cell Line, Tumor (PMID 39427814)
- the compound results in increased DNA catabolic process, endonucleolytic, in Stomach, Cell Line, Tumor (PMID 39427814)
- PTPN11 protein inhibits the reaction [the compound results in increased DNA catabolic process, endonucleolytic], in Stomach, Cell Line, Tumor (PMID 39427814)
- [the compound affects mitotic cell cycle process] which results in increased G2/M transition of mitotic cell cycle, in Stomach, Cell Line, Tumor (PMID 39427814)
- PTPN11 protein inhibits the reaction [[the compound affects mitotic cell cycle process] which results in increased G2/M transition of mitotic cell cycle], in Stomach, Cell Line, Tumor (PMID 39427814)
- the compound affects mitotic cell cycle process, in Stomach, Cell Line, Tumor (PMID 39427814)
- the compound results in increased necroptotic process, in Stomach, Cell Line, Tumor (PMID 39427814)
- [the compound results in increased necroptotic process] which results in increased necrotic cell death, in Stomach, Cell Line, Tumor (PMID 39427814)
- the compound results in increased necrotic cell death, in Stomach, Cell Line, Tumor (PMID 39427814)
- the compound results in increased negative regulation of mitotic cell cycle, in HeLa Cells (PMID 26282490)
- the compound results in decreased wound healing, spreading of cells, in Hepatic Stellate Cells, Cell Line (PMID 38936533)

Compound: dihydrotanshinone I (MeSH C000713095)
